Glucocorticoid Receptor mediated alterations in steriodogenic enzymes, Decreased testosterone by adult Leydig cells
Key event 651, AOP-Wiki

Level of organisation: Cellular
Component: process glucocorticoid receptor activity (GO:0004883), object glucocorticoid receptor (PR:000011406), action abnormal

Part of:
- Modulation of Adult Leydig Cell Function Subsequent to Glucocorticoid Activation (AOP 71, as key event)